Organism: Mus musculus

Receptors in cell-cell communication lists:
- A0A0A6YXN8: listed by OmniPath ligrecextra
- A0A0R4J100: listed by OmniPath ligrecextra; PMID 32196115
- Adrb2 (Beta-2 adrenergic receptor): listed by OmniPath ligrecextra; PMID 32196115
- Adrb3 (Beta-3 adrenergic receptor): listed by OmniPath ligrecextra; PMID 32196115
- Gpr20 (G protein-coupled receptor 20): listed by OmniPath ligrecextra; PMID 32196115
- Lhcgr (Lutropin-choriogonadotropic hormone receptor): listed by OmniPath ligrecextra; stimulation; PMID 1922095, 24554412, 12727981, 2254302, 10446903, 3470775, 34552239, 26441830
- Pth1r (Parathyroid hormone/parathyroid hormone-related peptide receptor): listed by OmniPath ligrecextra; PMID 32196115
- Ramp2 (Receptor activity-modifying protein 2): listed by OmniPath ligrecextra; PMID 32196115
- Ramp3 (Receptor activity-modifying protein 3): listed by OmniPath ligrecextra; PMID 32196115
- Sirpa (Tyrosine-protein phosphatase non-receptor type substrate 1): listed by OmniPath ligrecextra
- Tshr (Thyrotropin receptor): listed by OmniPath ligrecextra; PMID 32196115
- Vipr1 (Vasoactive intestinal polypeptide receptor 1): listed by OmniPath ligrecextra; PMID 32196115

Ligand: G3X9G6